Relations of Homo sapiens NUDT5 in HumanCyc, through Pathway Commons
These relations were computed from reaction records, so a cited paper may support only one of the underlying steps.

NUDT5 catalyses a step that follows the step catalysed by ADPRH [PMID 27257257]; ADPRS [PMID 27257257]; BST1 [PMID 27257257]; CD38 [PMID 8253715, 8394137, 10567213, 10722730, 12717453, 27257257]; NMNAT1 [PMID 11027696, 27257257]; NMNAT2 [PMID 12359228, 27257257]; NMNAT3 [PMID 17402747, 27257257]; PARG [PMID 27257257].
NUDT5 catalyses a step that precedes the step catalysed by ADCY1 [PMID 27257257]; ADCY10 [PMID 27257257]; ADCY2 [PMID 27257257]; ADCY3 [PMID 27257257]; ADCY4 [PMID 27257257]; ADCY5 [PMID 27257257]; ADCY6 [PMID 27257257]; ADCY7 [PMID 27257257]; ADCY8 [PMID 27257257]; ADCY9 [PMID 27257257]; AK1 [PMID 10567213, 10722730, 12717453]; AK2 [PMID 5484814, 6182143, 17052728, 18462755, 21389046, 25692488]; AK3; AK4; AK5 [PMID 9434148, 10215863, 10567213, 10722730, 12717453]; AK7 [PMID 10567213, 10722730, 12717453]; AK8; AMPD1 [PMID 1400401, 1429593, 2345176, 9857047, 10567213, 10722730 and 5 more]; AMPD2 [PMID 1400401, 1429593, 2345176, 7646062, 9857047, 10567213 and 7 more]; AMPD3 [PMID 1400401, 1429593, 2345176, 9857047, 10567213, 10722730 and 5 more]; CGAS [PMID 27257257, 30007416]; ENTPD1 [PMID 8529670, 8955160, 27257257]; ENTPD3 [PMID 27257257]; ENTPD8 [PMID 27257257]; NADK [PMID 11594753, 27257257].
NUDT5 catalyses a step that precedes the step catalysed by NME1 [PMID 9924799, 27257257]; NME2 [PMID 9924799, 27257257]; NME2P1 [PMID 27257257]; NME3 [PMID 27257257]; NME4 [PMID 9098850, 27257257]; NME5 [PMID 27257257]; NME6 [PMID 27257257]; NME7 [PMID 27257257]; NT5C1A [PMID 8967393, 11133996]; NT5C1B [PMID 11690631, 12750059, 17052728, 18462755, 21389046, 25692488]; NT5C2 [PMID 10567213, 10722730, 11133996, 12717453]; NT5C3A; NT5E; OAS1 [PMID 3753689, 27257257]; OAS2 [PMID 3350819, 27257257]; OAS3 [PMID 3350819, 9880533, 27257257]; PRPS1 [PMID 4328836, 8253776, 10567213, 10722730, 12717453, 17052728 and 4 more]; PRPS1L1 [PMID 4328836, 17052728, 18462755, 21389046, 25692488, 27257257]; PRPS2 [PMID 4328836, 8253776, 10567213, 10722730, 12717453, 17052728 and 4 more]; PUS3; PUS7; TKT [PMID 8419340, 10567213, 10722730, 12717453, 27257257]; TKTL1 [PMID 27257257]; TKTL2 [PMID 10567213, 10722730, 12717453, 27257257]; TRUB1.
NUDT5 controls consumption of ADP-D-ribose(2-) [PMID 10567213, 10722730, 12717453, 17052728, 18462755, 21389046 and 2 more]; ADP-sugar; diphosphoric acid [PMID 27257257].
NUDT5 controls production of ATP(4-) [PMID 27257257]; D-Ribose 5-phosphate [PMID 27257257]; D-ribofuranose 5-phosphate(2-) [PMID 17052728, 18462755, 21389046, 25692488]; adenosine 5'-monophosphate(2-) [PMID 17052728, 18462755, 21389046, 25692488]; alpha-D-hexose 1-phosphate(2-).